1-mononitroglycerin (cpd24343) in ModelSEED biochemistry

formula C3H7NO5, charge 0, mass 137.0; SMILES O=[N+]([O-])OC[C@@H](O)CO; InChIKey HXWLJBVVXXBZCM-VKHMYHEASA-N

Synonyms: 1-mononitroglycerol; 1-nitrate-1,2,3-propanetriol; glycerol 1-mononitrate; glycerol-1-nitrate; glyceryl 1-mononitrate

MetaCyc CPD-147

Formed in:
- NADPH + H+ + 1,2,3-propanetriol 1,3-dinitrate => NADP + Nitrite + 1-mononitroglycerin (rxn20679, EC 1.7.3.-)
- NADPH + 3 H+ + 2 1,2,3-propanetriol 1,2-dinitrate => NADP + 2 Nitrite + 2-mononitroglycerol + 1-mononitroglycerin (rxn20681, EC 1.7.3.-)
- H+ + 1,2,3-propanetriol 1,3-dinitrate + NADH-P-OR-NOP <=> Nitrite + 1-mononitroglycerin + NAD-P-OR-NOP (rxn41527, EC 4.99.1.-)
- H+ + 1,2,3-propanetriol 1,2-dinitrate + NADH-P-OR-NOP <=> Nitrite + 1-mononitroglycerin + NAD-P-OR-NOP (rxn48244)
Consumed in:
- H+ + 1-mononitroglycerin + NADH-P-OR-NOP <=> Nitrite + Glycerol + NAD-P-OR-NOP (rxn45452)